Central carbon metabolic pathways, including key differences in the transcriptomes of ΔphaR_CAD versus both WT_101 and WT_CAD
Designing and Engineering Methylorubrum extorquens AM1 for Itaconic Acid Production. Chee Kent Lim, et al. Front Microbiol. 2019;10:1027. PMC6520949, F6

Central carbon metabolic pathways, including key differences in the transcriptomes of ΔphaR_CAD versus both WT_101 and WT_CAD. Experiments were performed in the HM medium with 240 mM methanol as the carbon source. Asterisk (∗) denotes ITA production by the heterologous Cad (pink color), while the phaR mutation causes deficiency in PHB accumulation (magenta color). The color of the arrows in the pathway indicates the level of differential gene expression according to the legend where the + and – signs denote up- and down-regulation, respectively, while black arrows represent genes in pathways that were not differentially expressed. Blue lines indicate possible inhibition or reduction of enzyme activities by a metabolite or as a result of diminished co-factor biosynthesis. PQQ, pyrroloquinoline quinone; XoxF1, lanthanide- and PQQ-dependent methanol dehydrogenase; Mxa, calcium- and PQQ-dependent methanol dehydrogenase; MtdA, methylene-dH4MPT/H4F dehydrogenase; MtdB, methylene-dH4MPT dehydrogenase; Fdh1, tungsten- and NAD-dependent formate dehydrogenase; Fdh3, cytochrome-linked formate dehydrogenase; Fdh4, molybdopterin-binding oxidoreductase-like formate dehydrogenase; DepB, PHB depolymerase; Mdh, NAD-dependent malate dehydrogenase; Mqo, membrane-associated malate:quinone oxidoreductase; PdhA, α-subunit of pyruvate dehydrogenase; PoxB, ubiquinone-dependent pyruvate dehydrogenase; α-KGDH, α-ketoglutarate dehydrogenase complex; Cad, cis-aconitic acid decarboxylase.
